# trp operon leader peptide
KEGG ortholog K07802
Symbol: trpL

[Genes in model organisms]
- Escherichia coli K-12 MG1655: trpL
